SNX1
Organism: Homo sapiens

Complexes listed under this subunit:
- SNX1 x2 [PDB; PDB:4fzs]
- IGF2R, SNX1, SNX5 [PDB; PDB:8afz]
- SNX complex (SNX1, SNX1a, TFRC): TFRC, SNX1 [CORUM; PMID 9819414]
- HT_DM_Cluster303: SNX2, SNX1, SNX32, SNX6, SNX5 [Compleat; PMID 22036573]
- SNX complex (SNX1a, SNX2, SNX4, TFRC): SNX2, SNX4, TFRC, SNX1 [Compleat; PMID 9819414]
- SNX complex (SNX1, SNX1a, SNX2, SNX4): SNX2, SNX4, SNX1 [CORUM, Compleat; PMID 9819414]
- retromer complex: SNX2, VPS26A, SNX1, VPS26B, VPS35, VPS29, SNX6 [Compleat; PMID 9700157]
- SNX complex (SNX1, SNX1a, SNX2, SNX4, LEPR): SNX2, SNX4, LEPR, SNX1 [CORUM, Compleat; PMID 9819414]
- SNX complex (SNX1, SNX1a, SNX2, SNX4, INSR): SNX2, SNX4, INSR, SNX1 [CORUM, Compleat; PMID 9819414]
- SNX complex (SNX1, SNX1a, SNX2, SNX4, PDGFRA): SNX2, SNX4, PDGFRA, SNX1 [CORUM, Compleat; PMID 9819414]
- Retromer complex (SNX1, SNX2, VPS35, VPS29, VPS26B): SNX2, SNX1, VPS26B, VPS35, VPS29 [CORUM, Compleat; PMID 11102511]
- SNX complex (SNX1, SNX6): SNX1, SNX6 [CORUM, Compleat, ComplexPortal; PMID 17148574, 37089068, 37322239, 14755292, 38033809]
- SNX1-SNX32 sorting nexin complex: SNX1, SNX32 [ComplexPortal, hu.MAP2; PMID 37089068, 37158588, 37322239, 14755292, 38033809]
- Retromer complex (SNX1, SNX2, VPS35, VPS29, VPS26A): SNX2, VPS26A, SNX1, VPS35, VPS29 [CORUM, Compleat; PMID 16732284, 11102511]
- SNX1-SNX5 sorting nexin complex: SNX1 x2, SNX5 x2 [ComplexPortal, PDB; PMID 37322239, 14755292, 37089068, 38033809; PDB:8A1G, PDB:8ABQ, PDB:8abq, PDB:8a1g]